Osteoporosis – a current view of pharmacological prevention and treatment.
Osteoporosis – a current view of pharmacological prevention and treatment. Subhajit Das, et al. Drug Des Devel Ther. 2013;7:435-448. PMC3686324, Figure 3

Sites of action of different classes of drugs that are either in clinical use (left hand side) or in development (right hand side).Notes: Drugs that inhibit resorption: BPs are internalized and inactivate resorbing osteoclasts, whilst calcitonin binds to a cell-surface receptor to inhibit osteoclast function. Denosumab prevents RANKL interacting with RANK, therefore potentially inhibiting both the differentiation of osteoclasts and the function of mature osteoclasts. Drugs that stimulate formation: Teriparatide, an analog of PTH, binds to the PTHR on osteoblasts and, following a transient increase in osteoclast activity, a coupled increase in osteoblast activity is observed. Anti-sclerostin antibodies prevent sclerostin binding to the LRP5/6 coreceptor, thereby allowing Wnt ligands to activate the canonical signaling pathway in osteoblasts. Drugs that uncouple bone formation from resorption: Raloxifene interacts with intracellular ERα in osteoblasts and, via upregulation of OPG and downregulation of RANKL, inhibits osteoclasts. Raloxifene also has positive effects on osteoblast proliferation. Strontium ranelate (Sr2+) substitutes for Ca2+ in the bone and interacts with the CaSR on osteoblasts, upregulating OPG expression and downregulating RANKL expression to indirectly inhibit osteoclasts, whilst acting directly on the CaSR on osteoclasts themselves to induce apoptosis. The anabolic effect of strontium ranelate on osteoblasts is also mediated via the CaSR as well as potentially other, unidentified receptors. Cathepsin K inhibitors uncouple resorption from formation since the cross-talk between inactive osteoclasts and osteoblasts is maintained.Abbreviations: BMD, bone mineral density; BP, bisphosphonate; CaSR, calcium-sensing receptor; CatK, cathepsin K; CTR, calcitonin receptor; ERα, estrogen receptor; LRP5/6, lipoprotein-related protein 5/6; OPG, osteoprotegerin; PTH, parathyroid hormone; PTHR, PTH receptor; RANK, receptor activator of nuclear factor-κB; RANKL, RANK ligand; OB, osteoblast; OC, osteoblast.

Possible Homo sapiens genes, matched automatically to the figure's text: LRP6, LRP5, CAT
